Relations of Homo sapiens SELENOP in Comparative Toxicogenomics Database, through Pathway Commons
Pathway Commons computed the links between genes from records about chemicals. Many just mean that two genes share a chemical or a treatment in the cited papers.

SELENOP changes the state of APP [PMID 12182891, 21967774, 25673500]; BID [PMID 12432279, 27989593]; CASP3 [PMID 21967774, 29115570]; CASP8 [PMID 17970047, 27989593]; CASP9 [PMID 17339365, 21967774, 27989593, 29115570]; FADD [PMID 17970047, 27989593]; FAS [PMID 16039944, 17970047, 21967774, 27989593]; HMOX1 [PMID 17244614, 21967774]; HSF1 [PMID 17244614, 21967774]; HSPA1A [PMID 17244614, 21967774]; IL1B [PMID 20600710, 21967774]; INS [PMID 27920530, 27989593]; MME [PMID 21967774, 25673500]; NAT1 [PMID 20591428, 21967774]; PARK7 [PMID 21967774, 23792957]; PARP1 [PMID 21967774, 29115570]; PTK2 [PMID 16823075, 21967774]; S100B [PMID 21967774, 30076900]; SLC22A4 [PMID 21967774, 25490951]; TF [PMID 10798623, 21967774]; TNF [PMID 20600710, 21967774]; TXN [PMID 18321861, 21967774].
SELENOP controls production of Mercury [PMID 21967774]; Selenium [PMID 27989593].
SELENOP has its expression controlled by INS [PMID 28628672]; NOG [PMID 27188386]; PIK3CA [PMID 20453058]; TP53 [PMID 15016801].
SELENOP has its state changed by ABCB1 [PMID 16451871, 23896426, 25728017, 32946573]; ABCG2 [PMID 23896426, 37660740]; ALAD [PMID 16341691, 16451871, 19515364, 20510440, 23896426, 25728017 and 2 more]; ALDH2 [PMID 23896426, 28212632]; BACH1 [PMID 23896426, 36096218]; CA1 [PMID 23720494, 23896426]; DMGDH [PMID 23720494]; EGF [PMID 1502195, 23896426]; ESR1 [PMID 23896426, 31689473]; GCLC [PMID 16451871, 19515364, 23896426]; GCLM [PMID 16451871, 18560528, 21925580, 23896426, 25728017]; GSS [PMID 16451871, 21967774]; GSTA1 [PMID 16451871, 19515364]; GSTM1 [PMID 16451871, 19515364, 25728017]; GSTP1 [PMID 16451871, 18560528, 19515364, 21967774]; GSTT1 [PMID 16451871, 19515364, 21967774, 23896426, 25728017]; HECTD4 [PMID 23896426, 28212632]; HSPA1B [PMID 16513158, 23896426]; IFNA1 [PMID 16005709, 23896426]; IFNA13 [PMID 16005709, 23896426]; IFNG [PMID 19306086, 23896426]; IL1A [PMID 1502195, 9278552, 23896426]; IL1B [PMID 1502195, 23896426]; IL6 [PMID 16513158, 20471814, 21333594, 23896426]; INS [PMID 18972406].
SELENOP has its state changed by LEP [PMID 10965932, 23896426]; MCOLN1 [PMID 20864526, 23896426]; MIR182 [PMID 22045813, 23896426]; MIR183 [PMID 22045813, 23896426]; MIR96 [PMID 22045813, 23896426]; MT1A [PMID 16451871, 19515364, 22233731, 22995156, 23896426]; MT1M [PMID 16451871, 22233731]; MT2A [PMID 16451871, 20303360, 21328412, 22005883, 22233731, 23896426]; MT4 [PMID 16451871, 19515364]; MYL2 [PMID 23896426, 28212632]; NBDY [PMID 23720494, 23896426]; NGB [PMID 19154338, 23896426]; PPCDC [PMID 23720494, 23896426]; PSEN1 [PMID 21239495, 23896426]; SLC11A2 [PMID 12388109, 16451871, 19306086, 22562489, 23896426, 25483413 and 2 more]; SLC22A8 [PMID 16451871, 32946573]; SLC30A1 [PMID 18615482, 23896426]; SLC30A2 [PMID 17065149, 17126599, 17349999, 19494234, 19496757, 23896426]; SLC30A3 [PMID 17349999, 23896426]; SLC30A5 [PMID 17234632, 23896426]; SLC30A8 [PMID 16984975, 23896426]; SLC39A1 [PMID 11301334, 12888280, 14525987, 15322118, 17126599, 23896426 and 1 more]; SLC39A14 [PMID 23896426, 28904291]; SLC39A4 [PMID 12801924, 14709598, 15322118, 17126599, 17202136, 23896426]; SLC39A6 [PMID 12839489, 17126599, 18272141, 23896426].
SELENOP has its state changed by SLC39A8 [PMID 18390834, 22345571, 23896426, 26102734, 34822840]; SLC3A2 [PMID 16451871, 28786956]; SLC47A1 [PMID 23896426, 27871888]; SLC47A2 [PMID 23896426, 27871888]; SLC4A7 [PMID 17687451, 23896426]; SLC7A11 [PMID 28070112]; SLC8A1 [PMID 10329968, 23896426]; STIM1 [PMID 23896426, 24953315]; TNF [PMID 7532385, 16513158, 19306086, 22345571, 23896426]; TRPC1 [PMID 23896426, 24953315]; TRPM7 [PMID 23896426, 30770447, 32080757]; TRPV5 [PMID 23896426, 23968883]; TRPV6 [PMID 21146870, 23896426, 23968883]; TUBA4A [PMID 28478440]; VDR [PMID 16451871, 19515364, 20692022, 23433214, 23896426, 25728017].
SELENOP is affected by (+)-catechin [PMID 24763279]; 17beta-estradiol [PMID 19167446, 19619570, 21795739, 22574217, 23019147, 29458080]; 17beta-hydroxy-17-methylestra-4,9,11-trien-3-one [PMID 17131305, 18586690]; 17beta-hydroxy-5alpha-androstan-3-one [PMID 27720946, 29581250]; 2,2',4,4',5,5'-hexachlorobiphenyl [PMID 23146750]; 2,2',4,4'-Tetrabromodiphenyl ether [PMID 23146750, 25305463]; 2,3,7,8-tetrachlorodibenzodioxine [PMID 17884332, 18796159, 19619570]; 3,3',4,4',5-pentachlorobiphenyl [PMID 19692669, 23146750, 23196670]; 3-isobutyl-1-methyl-7H-xanthine [PMID 28628672]; 5-aza-2'-deoxycytidine [PMID 17145863]; 5-fluorouracil; Arsenic Trioxide [PMID 19128835, 20458559]; Dasatinib [PMID 20579391]; Delta(9)-tetrahydrocannabinol [PMID 18454173]; Enterolactone [PMID 19167446]; Mercury [PMID 16451871]; N(alpha)-methyl-L-tryptophan [PMID 31054353]; Resveratrol [PMID 18586690, 19167446]; S-(1,2-dichlorovinyl)-L-cysteine [PMID 35811015]; Selenium [PMID 19244175]; Silver [PMID 26551752, 27131904]; Zinc deficiency; aflatoxin B1 [PMID 22100608, 27153756]; benzo[a]pyrene [PMID 20064835, 27901495]; benzo[a]pyrene diol epoxide I [PMID 19150397, 20382639, 28593498].
SELENOP is affected by bisphenol A [PMID 30903817]; bisphenol F [PMID 28628672]; cadmium atom; cadmium dichloride [PMID 20643113, 26472689, 33453195]; calcitriol [PMID 16002434]; cerium trichloride [PMID 28954213]; clorgyline [PMID 19691856]; copper(II) chloride [PMID 17211630]; copper(II) oxide [PMID 32285662]; copper(II) sulfate [PMID 19549813]; coumestrol [PMID 19167446]; crocidolite asbestos [PMID 24160326]; cyclosporin A [PMID 20106945]; dexamethasone [PMID 9232954, 18972406, 19576170, 22733784, 25047013, 28628672]; dicrotophos [PMID 28302478]; diethyl maleate [PMID 30261343]; dioxygen [PMID 35883890]; disodium selenite [PMID 12896980, 14714311, 17536041, 18514395, 18972406, 24140496 and 1 more]; dorsomorphin [PMID 27188386]; doxorubicin [PMID 29803840]; entinostat [PMID 26272509, 27188386]; enzalutamide [PMID 29581250]; hydrogen peroxide [PMID 20044591]; hydroquinone [PMID 31256213]; indometacin [PMID 28628672].
SELENOP is affected by lead(0); lipopolysaccharide [PMID 35811015]; lycopene [PMID 16886892]; medroxyprogesterone acetate [PMID 18497975]; menadione [PMID 20044591]; mercury dibromide [PMID 26272509, 27188386]; methotrexate [PMID 17400583]; methylmercury chloride [PMID 17961207, 23179753, 23458150, 27188386, 29581082]; methylmercury compound [PMID 23444121]; nickel atom [PMID 24768652, 25583101]; ozone [PMID 23033980, 27206323]; panobinostat [PMID 26272509, 27188386]; paracetamol [PMID 15120968, 27761495, 29067470]; perfluorooctane-1-sulfonic acid [PMID 18501439, 27153767]; phenylmercury acetate [PMID 26272509, 27188386]; propanal [PMID 26079696]; selenomethylselenocysteine [PMID 18514395]; silicon dioxide [PMID 25895662]; sodium arsenite [PMID 24535192, 29361514, 37682722]; sulforaphane [PMID 31838189]; trichostatin A [PMID 24935251, 26272509, 27188386]; triclosan [PMID 30510588]; valproic acid [PMID 23179753, 24383497, 24935251, 26272509, 27188386, 28001369]; vorinostat [PMID 26272509, 27188386]; wortmannin [PMID 24535192].